# AMPK complex, alpha2-beta1-gamma1 variant
Organism: Mus musculus
Complex Portal accession: CPX-5852
Also called: AMPK complex; AMP-activated protein kinase complex
Assembly: Heterotrimer

Energy sensor serine/threonine kinase that plays a key role in regulating cellular energy metabolism. Energy stress manifests as a drop in the ratio of adenosine triphosphate (ATP) to AMP/ADP, which activates AMPK's kinase activity, allowing it to upregulate ATP-generating catabolic pathways and to reduce energy-consuming catabolic pathways and cellular programs: inhibits protein, carbohydrate and lipid biosynthesis, as well as cell growth and proliferation. AMPK acts via direct phosphorylation of metabolic enzymes, and by longer-term effects via phosphorylation of transcription regulators. It has, preferentially, a nuclear localisation.

Properties: Heterotrimer consisting of a catalytic alpha-subunit (Prkaa1 or Prkaa2), a scaffolding beta-subunit (Prkab1 or Prkab2) and a regulatory gamma-subunit (Prkag1, Prkag2 or Prkag3) subunits. The beta scaffolding subunit mediates AMPK assembly by bridging alpha and gamma subunits. Alterations in AMP/ATP ratio are sensed by the gamma subunit through four cystathionine beta-synthase (CBS) motifs forming three AMP binding sites, two of which are exchangeable with ATP. The alpha catalytic subunit contains an N-terminal Ser/Thr kinase domain (KD), a putative autoinhibitory domain (AID) and a C-terminal region required for beta subunit binding. AMPK is activated (approximately 1000-fold) via phosphorylation of a conserved threonine in the activation loop of the KD by upstream protein kinases. Binding of AMP to the non-catalytic gamma subunit results in allosteric activation, inducing phosphorylation on Thr-172 of the alpha subunit.

Gene Ontology: AMP-activated protein kinase activity (GO:0004679); cellular response to nutrient levels (GO:0031669); ATP binding (GO:0005524); nucleotide-activated protein kinase complex (GO:0031588); AMP binding (GO:0016208); [hydroxymethylglutaryl-CoA reductase (NADPH)] kinase activity (GO:0047322); nucleus (GO:0005634)

Components:
Prkag1 (5'-AMP-activated protein kinase subunit gamma-1, UniProt O54950), 1 copy
Prkaa2 (5'-AMP-activated protein kinase catalytic subunit alpha-2, UniProt Q8BRK8), 1 copy
Prkab1 (5'-AMP-activated protein kinase subunit beta-1, UniProt Q9R078), 1 copy

EC: 2.7.11.1, 2.7.11.27, 2.7.11.31
Rhea reactions: RHEA:17989, RHEA:20333, RHEA:23172, RHEA:46608
Evidence: biological system reconstruction evidence based on orthology evidence used in manual assertion (ECO:0005544)
References: PMID 30423971